Organism: Acinetobacter baumannii (strain SDF)

Sub-pathway: D-glyceraldehyde 3-phosphate and glycerone phosphate from D-glucose
Step 2 of 4: Glucose-6-phosphate isomerase, gene pgi (ABSDF0081), UniProt B0VMS2, EC 5.3.1.9
  alpha-D-glucose 6-phosphate = beta-D-fructose 6-phosphate [RHEA:11816]
  Location: Cytoplasm
  Function: Catalyzes the reversible isomerization of glucose-6-phosphate to fructose-6-phosphate.
  Evidence for the pathway: by sequence model

Sub-pathway: D-glyceraldehyde 3-phosphate from glycerone phosphate
Step 1 of 1: Triosephosphate isomerase, gene tpiA (ABSDF3187), UniProt B0VLU6, EC 5.3.1.1
  D-glyceraldehyde 3-phosphate = dihydroxyacetone phosphate [RHEA:18585]
  Location: Cytoplasm
  Function: Involved in the gluconeogenesis. Catalyzes stereospecifically the conversion of dihydroxyacetone phosphate (DHAP) to D-glyceraldehyde-3-phosphate (G3P).
  Evidence for the pathway: by sequence model

Sub-pathway: pyruvate from D-glyceraldehyde 3-phosphate
Step 2 of 5: Phosphoglycerate kinase, gene pgk (ABSDF1710), UniProt B0VMX3, EC 2.7.2.3
  (2R)-3-phosphoglycerate + ATP = (2R)-3-phospho-glyceroyl phosphate + ADP [RHEA:14801]
  Location: Cytoplasm
  Evidence for the pathway: by sequence model
Step 4 of 5: Enolase, gene eno (ABSDF2032), UniProt B0VQI4, EC 4.2.1.11
  (2R)-2-phosphoglycerate = phosphoenolpyruvate + H2O [RHEA:10164]
  Cofactors: Mg(2+)
  Location: Cytoplasm. Secreted. Cell surface
  Function: Catalyzes the reversible conversion of 2-phosphoglycerate (2-PG) into phosphoenolpyruvate (PEP). It is essential for the degradation of carbohydrates via glycolysis.
  Evidence for the pathway: by sequence model

Pathway: glycolysis (carbohydrate degradation) in Acinetobacter baumannii (strain SDF).
